Candidate Homo sapiens genes, from OCR of the figure and alias matching: REG1A, WDTC1, EXTL3, F9, HSPD1, HSPE1

Caption: Working model of cell differentiation and nitrogen fixation by SUTN9-2 exposed to rice extract. The currently implied AMPs from rice plants are predictably recognized by BclA ABC transporters belonging to Sap ABC transporter family-like AMP recognition receptors. AMPs are targeted to the cell membrane of bradyrhizobia, localizing the BclA or Sap transporter, promoting the import of AMPs and providing protection against the antimicrobial activity of these peptides. AMPs affect master cell cycle regulators by reducing GcrA activity and the CtrA autoregulation pathway, but promoting DnaA and CcrM for the initiation of DNA replication, resulting in an increase in DNA content and enlarged cell size. A defect in flagellar activity during cell differentiation was observed. This was followed by increased nitrogen fixation activity, which correlated with an enlarged cell size. Excess oxygen perturbs the nitrogen regulatory protein NifA and reduces nitrogen fixation activity. Oxidoreductase may play a role in controlling oxygen to an appropriate level for nitrogenase activity. GroESL co-regulated with the nitrogen regulatory gene nifA and rpoN RNA polymerase for the formation of a functional nitrogenase. The successful colonization of bradyrhizobia in rice plants is triggered by the RND efflux system and induced rice nsHbs then regulate low oxygen partial pressure and facilitate nitrogen-fixing endophytic cells.
Paper: Mechanisms of Rice Endophytic Bradyrhizobial Cell Differentiation and Its Role in Nitrogen Fixation. Teerana Greetatorn, et al. Microbes Environ. 2020;35(3):ME20049. PMC7511792, Fig. 5
Pathway figure: Working model of cell differentiation and nitrogen fixation by SUTN9-2 exposed to rice extract
